Organism: Psychromonas ingrahamii (strain DSM 17664 / CCUG 51855 / 37)

Sub-pathway: L-histidine from 5-phospho-alpha-D-ribose 1-diphosphate
Step 1 of 9: ATP phosphoribosyltransferase, gene hisG (Ping_1657), UniProt A1SVD5, EC 2.4.2.17
  1-(5-phospho-beta-D-ribosyl)-ATP + diphosphate = 5-phospho-alpha-D-ribose 1-diphosphate + ATP [RHEA:18473]
  Cofactors: Mg(2+)
  Regulation: Feedback inhibited by histidine.
  Location: Cytoplasm
  Function: Catalyzes the condensation of ATP and 5-phosphoribose 1-diphosphate to form N'-(5'-phosphoribosyl)-ATP (PR-ATP). Has a crucial role in the pathway because the rate of histidine biosynthesis seems to be controlled primarily by regulation of HisG enzymatic activity.
  Evidence for the pathway: by sequence model
Step 4 of 9: 1-(5-phosphoribosyl)-5-[(5-phosphoribosylamino)methylideneamino] imidazole-4-carboxamide isomerase, gene hisA (Ping_1652), UniProt A1SVD0, EC 5.3.1.16
  1-(5-phospho-beta-D-ribosyl)-5-[(5-phospho-beta-D-ribosylamino)methylideneamino]imidazole-4-carboxamide = 5-[(5-phospho-1-deoxy-D-ribulos-1-ylimino)methylamino]-1-(5-phospho-beta-D-ribosyl)imidazole-4-carboxamide [RHEA:15469]
  Location: Cytoplasm
  Evidence for the pathway: by sequence model
Step 5 of 9: Imidazole glycerol phosphate synthase subunit HisF, gene hisF (Ping_1647), UniProt A1SVC5, EC 4.3.2.10
  5-[(5-phospho-1-deoxy-D-ribulos-1-ylimino)methylamino]-1-(5-phospho-beta-D-ribosyl)imidazole-4-carboxamide + L-glutamine = D-erythro-1-(imidazol-4-yl)glycerol 3-phosphate + 5-amino-1-(5-phospho-beta-D-ribosyl)imidazole-4-carboxamide + L-glutamate + H(+) [RHEA:24793]
  Location: Cytoplasm
  Evidence for the pathway: by sequence model

Pathway: L-histidine biosynthesis (amino-acid biosynthesis) in Psychromonas ingrahamii (strain DSM 17664 / CCUG 51855 / 37).
